# CALM1-KCNQ4(splice variant hKv7.4b) complex

Organism: Homo sapiens
Source: CORUM
Purification: coimmunoprecipitation
Reference: PMID 26515070

CaM binds to two isoforms (P56696-1 long and P56696-2 short) of the hKv7.4 channel in a Ca(2+)-independent manner but that only the long isoform (hKv7.4a) is regulated by Ca(2+)/CaM. P62158 is obsolete. On May 10, 2017 this ID became obsolete. It can now be found as secondary accession in P0DP23, P0DP24 and P0DP25.

Subunits (2):
- CALM1 (calmodulin 1): Calmodulin-1
- KCNQ4 (potassium voltage-gated channel subfamily Q member 4): Potassium voltage-gated channel subfamily KQT member 4

Synonyms: CaM-Kv4.1(splice variant 2) complex
Functions: regulation of potassium ion transport
